MNXR115274: ribonuclease Z

Reaction: mature tRNA + a single-stranded oligoribonucleotide = tRNA precursor + H2O
Not balanced or not checked.
EC numbers: 3.1.26.11 (ribonuclease Z)

The same reaction in each source database:
- MetaCyc 3.1.26.11-RXN: a tRNA precursor + H2O => mature tRNA + a single-stranded oligoribonucleotide
